A KEGG ortholog group

## Functional classification
* KEGG Orthology (KO) > Brite Hierarchies > Protein families: genetic information processing > Ubiquitin system
* Enzymes > 2. Transferases > 2.3  Acyltransferases > 2.3.2  Aminoacyltransferases > 2.3.2.27  RING-type E3 ubiquitin transferase
* Ubiquitin system > Ubiquitin ligases (E3) > Single Ring-finger type E3 > Other single Ring-finger type E3

Name of this ortholog: E3 ubiquitin-protein ligase ZNRF1/2
KEGG ortholog K10694
Symbol: ZNRF1_2
EC: 2.3.2.27

## Genes in model organisms
* Homo sapiens (human): ZNRF2, ZNRF1
* Mus musculus (house mouse): Znrf1, Znrf2
* Drosophila melanogaster (fruit fly): CG14435
* Caenorhabditis elegans (nematode): Y71F9AL.10
* Rattus norvegicus (rat): Znrf2, Znrf1
* Danio rerio (zebrafish): znrf2a, znrf1, zgc:66427, znrf2b

## References
* Araki T and Milbrandt J. ZNRF proteins constitute a family of presynaptic E3 ubiquitin ligases. J Neurosci 23:9385-94 (2003) doi:10.1523/JNEUROSCI.23-28-09385.2003
